Glycolysis in Methanothermus fervidus

Class: Carbohydrate degradation

Sub-pathway: pyruvate from D-glyceraldehyde 3-phosphate
Step 1 of 5: Glyceraldehyde-3-phosphate dehydrogenase, gene gap, UniProt P10618, EC 1.2.1.59
  D-glyceraldehyde 3-phosphate + phosphate + NADP(+) = (2R)-3-phospho-glyceroyl phosphate + NADPH + H(+) [RHEA:10296]
  D-glyceraldehyde 3-phosphate + phosphate + NAD(+) = (2R)-3-phospho-glyceroyl phosphate + NADH + H(+) [RHEA:10300]
  Location: Cytoplasm
  Function: Exhibits a dual-cofactor specificity, with a marked preference for NADP(+) over NAD(+).
